Possible Homo sapiens genes, matched automatically to the figure's text: APC, CCNB1, CDK1, GPR3, GPR12, CDC25B, MAPK3, MAPK1, PDE3A, MOS, NPR2, EGFR, SMAD2, SMAD3, NPPC

Caption: Diagram of the signaling pathways that regulate GV arrest and GVBD. The NPPC secreted from peripheral MGCs binds to NPR2 in CGCs to upregulate cGMP synthesis. The cGMP passively diffuses into the GV oocyte via Cx37 predominant gap junctions to inhibit PDE3A, thus maintaining an elevated concentration of cAMP in the oocyte through constitutive activation of AC by GPR3/12. The high concentration of cAMP activates PKA to directly inhibit MPF through APC/C proteasomal degradation of CCNB1 and WEE1B phosphorylation of CDK1 in addition to inhibiting Cdc25b activity. The CGCs also secrete ZIF that prevents uptake of free intracellular zinc by the oocyte, possibly through inhibition of Zip6/10. In the CGCs, zinc is required for SMAD2/3 activation to maintain the cumulus phenotype, while in GV oocytes, zinc inhibits premature activation of the Mos–MAPK3/1 pathway. Following the LH surge, EGF-LPs secreted by MGCs bind to the EGFR in CGCs to initiate the closure of CGC–oocyte gap junctions, thus preventing further cGMP diffusion into the oocyte. Activation of the EGFR in CGCs also inhibits ZIF activity, allowing free intracellular zinc accumulation in the oocyte during maturation. The reduction in intra-oocyte cGMP concentration increases PDE3A activity to degrade cAMP. As PKA activity is subsequently reduced, MPF is activated by increased CCNB1 availability and CDK1 dephosphorylation by Cdc25b, leading to both activation of Mos–MAPK3/1 and GVBD. Abbreviations: AC, adenylyl cyclase; EGFR, epidermal growth factor receptor; Zn++, zinc. Arrows indicate activation and bars represent inhibition. Solid lines indicate active pathways, while dashed lines represent inactive pathways.
Paper: Role of zinc in female reproduction. Tyler Bruce Garner, et al. Biol Reprod. 2021 May;104(5):976-994. PMC8599883, F1
Pathway figure: Zinc in female reproduction
